Mechanistic diagram of NGF and ILM-mediated proliferation promotion by regulating cell cycle of Müller cells
Nerve growth factor promotes the proliferation of Müller cells co-cultured with internal limiting membrane by regulating cell cycle via Trk-A/PI3K/Akt pathway. Luyi Zhang, et al. BMC Ophthalmol. 2019;19:130. PMC6580575, Fig. 4

The mechanistic diagram of NGF and ILM-mediated proliferation promotion by regulating cell cycle of Müller cells. ILM co-culture enhanced the activity of Akt independent of Trk-A and the downstream p21-CyclinE-CDK2 and CyclinD1-CDK4 signaling pathways, leading to cell cycle and cell growth enhancement. NGF exposure mediated the activation of Trk-A and further promoted the upregulation of the PI3K/Akt pathway followed by the increase of CyclinD1-CDK4, and by the decrease of p21 and CyclinE-CDK2 kinase complex activities, which then induced cell cycle progression and cell growth promotion in Müller cells

Possible Homo sapiens genes, matched automatically to the figure's text: NGF, CCND1, CDK4, CDK2
